L-lysine biosynthesis via DAP pathway in Vibrio vulnificus (strain YJ016)

Class: Amino-acid biosynthesis

Sub-pathway: (S)-tetrahydrodipicolinate from L-aspartate
Step 3 of 4: 4-hydroxy-tetrahydrodipicolinate synthase, gene dapA (VV2504), UniProt Q7MIL2, EC 4.3.3.7
  L-aspartate 4-semialdehyde + pyruvate = (2S,4S)-4-hydroxy-2,3,4,5-tetrahydrodipicolinate + H2O + H(+) [RHEA:34171]
  Location: Cytoplasm
  Evidence for the pathway: by sequence model
Step 4 of 4: 4-hydroxy-tetrahydrodipicolinate reductase, gene dapB (VV0623), UniProt Q7MNU2, EC 1.17.1.8
  (S)-2,3,4,5-tetrahydrodipicolinate + NAD(+) + H2O = (2S,4S)-4-hydroxy-2,3,4,5-tetrahydrodipicolinate + NADH + H(+) [RHEA:35323]
  (S)-2,3,4,5-tetrahydrodipicolinate + NADP(+) + H2O = (2S,4S)-4-hydroxy-2,3,4,5-tetrahydrodipicolinate + NADPH + H(+) [RHEA:35331]
  Location: Cytoplasm
  Evidence for the pathway: by sequence model

Sub-pathway: LL-2,6-diaminopimelate from (S)-tetrahydrodipicolinate (succinylase route)
Step 3 of 3: Succinyl-diaminopimelate desuccinylase, gene dapE (VV2500), UniProt Q7MIL6, EC 3.5.1.18
  N-succinyl-(2S,6S)-2,6-diaminopimelate + H2O = (2S,6S)-2,6-diaminopimelate + succinate [RHEA:22608]
  Cofactors: Zn(2+), Co(2+)
  Evidence for the pathway: by sequence model

Sub-pathway: DL-2,6-diaminopimelate from LL-2,6-diaminopimelate
Step 1 of 1: Diaminopimelate epimerase, gene dapF (VV0087), UniProt Q7MQC1, EC 5.1.1.7
  (2S,6S)-2,6-diaminopimelate = meso-2,6-diaminopimelate [RHEA:15393]
  Location: Cytoplasm
  Function: Catalyzes the stereoinversion of LL-2,6-diaminopimelate (L,L-DAP) to meso-diaminopimelate (meso-DAP), a precursor of L-lysine and an essential component of the bacterial peptidoglycan.
  Evidence for the pathway: by sequence model
